isocitrate dehydrogenase (NADP(+))
Rhea reaction RHEA:19629

Enzyme classification: EC 1.1.1.42, isocitrate dehydrogenase (NADP(+))
Equation: D-threo-isocitrate + NADP(+) = 2-oxoglutarate + CO2 + NADPH
Left side:
- D-threo-isocitrate [D-threo-isocitrate(3−)]: CHEBI:15562; formula C6H5O7, charge -3; SMILES O=C([O-])C[C@H](C(=O)[O-])[C@@H](O)C(=O)[O-]
- NADP(+) [NADP(3−)]: CHEBI:58349; formula C21H25N7O17P3, charge -3; SMILES NC(=O)c1ccc[n+]([C@@H]2O[C@H](COP(=O)([O-])OP(=O)([O-])OC[C@H]3O[C@@H](n4cnc5c(N)ncnc54)[C@H](OP(=O)([O-])[O-])[C@@H]3O)[C@@H](O)[C@H]2O)c1
Right side:
- 2-oxoglutarate [2-oxoglutarate(2−)]: CHEBI:16810; formula C5H4O5, charge -2; SMILES O=C([O-])CCC(=O)C(=O)[O-]
- CO2 [carbon dioxide]: CHEBI:16526; formula CO2, charge 0; SMILES O=C=O
- NADPH [NADPH(4−)]: CHEBI:57783; formula C21H26N7O17P3, charge -4; SMILES NC(=O)C1=CN([C@@H]2O[C@H](COP(=O)([O-])OP(=O)([O-])OC[C@H]3O[C@@H](n4cnc5c(N)ncnc54)[C@H](OP(=O)([O-])[O-])[C@@H]3O)[C@@H](O)[C@H]2O)C=CC1
Reaction SMILES (left to right): O=C([O-])C[C@H](C(=O)[O-])[C@@H](O)C(=O)[O-].NC(=O)C1=CC=C[N+]([C@@H]2O[C@H](COP(=O)([O-])OP(=O)([O-])OC[C@H]3O[C@@H](N4C=NC5=C4N=CN=C5N)[C@H](OP(=O)([O-])[O-])[C@@H]3O)[C@@H](O)[C@H]2O)=C1>>O=C([O-])CCC(=O)C(=O)[O-].O=C=O.NC(=O)C1=CN([C@@H]2O[C@H](COP(=O)([O-])OP(=O)([O-])OC[C@H]3O[C@@H](N4C=NC5=C4N=CN=C5N)[C@H](OP(=O)([O-])[O-])[C@@H]3O)[C@@H](O)[C@H]2O)C=CC1
Status: approved, chemically balanced.
Gene Ontology function: GO:0004450 isocitrate dehydrogenase (NADP+) activity
Cross-references: M-CSA M0007; Reactome R-HSA-389540.5; Reactome R-HSA-389550.3; Reactome R-HSA-450984.6; EcoCyc ISOCITDEH-RXN; MetaCyc ISOCITDEH-RXN; KEGG R00267
Comment: Multi-step reaction: RHEA:25588 and RHEA:19381

Enzymes curated in Swiss-Prot (72 proteins, 58 organisms):
- Arabidopsis thaliana (Mouse-ear cress): At5g14590, Isocitrate dehydrogenase [NADP], chloroplastic/mitochondrial (Q8LPJ5); ICDH, Peroxisomal isocitrate dehydrogenase [NADP] (Q9SLK0); CICDH, Cytosolic isocitrate dehydrogenase [NADP] (Q9SRZ6; physiological direction left-to-right; experimental; PMID:20199623)
- Archaeoglobus fulgidus (strain ATCC 49558 / DSM 4304 / JCM 9628 / NBRC 100126 / VC-16): icd, Isocitrate dehydrogenase [NADP] (O29610; experimental; PMID:17401542, PMID:9325430)
- Azotobacter vinelandii: icd, Isocitrate dehydrogenase [NADP] (P16100; experimental; PMID:12005040)
- Caldococcus noboribetus: icd, Isocitrate dehydrogenase [NADP] (P96318; experimental; PMID:8951037)
- Corynebacterium glutamicum (strain ATCC 13032 / DSM 20300 / JCM 1318 / BCRC 11384 / CCUG 27702 / LMG 3730 / NBRC 12168 / NCIMB 10025 / NRRL B-2784 / 534): icd, Isocitrate dehydrogenase [NADP] (P50216; experimental; PMID:7836312)
- Escherichia coli (strain K12): icd, Isocitrate dehydrogenase [NADP] (P08200; experimental; PMID:21151122, PMID:3112144, PMID:4400493, PMID:7761851, PMID:7819221)
- Glycine max (Soybean) (Glycine hispida): IDH1, Isocitrate dehydrogenase [NADP] (Q06197; experimental; PMID:8467073)
- Haloferax volcanii (strain ATCC 29605 / DSM 3757 / JCM 8879 / NBRC 14742 / NCIMB 2012 / VKM B-1768 / DS2) (Halobacterium volcanii): icd, Isocitrate dehydrogenase [NADP] (D4GU92; experimental; PMID:12007799, PMID:8593959)
- Homo sapiens (Human): IDH1, Isocitrate dehydrogenase [NADP] cytoplasmic (O75874; physiological direction left-to-right; experimental; PMID:10521434, PMID:19935646); IDH2, Isocitrate dehydrogenase [NADP], mitochondrial (P48735; experimental; PMID:22416140, PMID:19228619)
- Mus musculus (Mouse): Idh1, Isocitrate dehydrogenase [NADP] cytoplasmic (O88844; physiological direction left-to-right; experimental; PMID:12031902, PMID:29923039); Idh2, Isocitrate dehydrogenase [NADP], mitochondrial (P54071; curator inference; PMID:8867815)
- Mycobacterium tuberculosis (strain ATCC 25618 / H37Rv): icd-2, Isocitrate dehydrogenase [NADP] 2 (O53611; experimental; PMID:16194279); icd-1, Isocitrate dehydrogenase [NADP] 1 (P9WKL1; experimental; PMID:16194279, PMID:23409873, PMID:28250431)
- Nostoc sp. (strain PCC 7120 / SAG 25.82 / UTEX 2576): icd, Isocitrate dehydrogenase [NADP] (P50214; experimental; PMID:8169222)
- Psychrobacter sp. (strain 13A): 13AIDH-D, Isocitrate dehydrogenase [NADP] 1 (A0A5A4WIX0; experimental; PMID:34101864); 13AIDH-M, Isocitrate dehydrogenase [NADP] 2 (A0A5A4WIZ7; experimental; PMID:34101864)
- Sus scrofa (Pig): IDH1, Isocitrate dehydrogenase [NADP] cytoplasmic (P20304; by similarity); IDH2, Isocitrate dehydrogenase [NADP], mitochondrial (P33198; experimental; PMID:14512428)
- Synechocystis sp. (strain ATCC 27184 / PCC 6803 / Kazusa): icd, Isocitrate dehydrogenase [NADP] (P80046; experimental; PMID:1730247)
- Aquifex aeolicus (strain VF5): icd, Isocitrate dehydrogenase [NADP] (O67480; by similarity)
- Aspergillus niger: icdA, Isocitrate dehydrogenase [NADP], mitochondrial (P79089)
- Bacillus subtilis (strain 168): icd, Isocitrate dehydrogenase [NADP] (P39126; by similarity)
- Bos taurus (Bovine): IDH2, Isocitrate dehydrogenase [NADP], mitochondrial (Q04467; by similarity); IDH1, Isocitrate dehydrogenase [NADP] cytoplasmic (Q9XSG3; physiological direction left-to-right; by similarity)
- Candida tropicalis (Yeast): IDP1, Isocitrate dehydrogenase [NADP], mitochondrial (O13285); IDP2, Isocitrate dehydrogenase [NADP] peroxisomal (O13294)
- Colwellia maris: icdI, Isocitrate dehydrogenase [NADP] 1 (P41560; curator inference; PMID:3129416); icd2, Isocitrate dehydrogenase [NADP] 2 (P41561; curator inference; PMID:3129416)
- Corynebacterium efficiens (strain DSM 44549 / YS-314 / AJ 12310 / JCM 11189 / NBRC 100395): icd, Isocitrate dehydrogenase [NADP] (Q8RQL9; by similarity)
- Coxiella burnetii (strain RSA 493 / Nine Mile phase I): icd, Isocitrate dehydrogenase [NADP] (Q9ZH99; by similarity)
- Dictyostelium discoideum (Social amoeba): idhM, Isocitrate dehydrogenase [NADP], mitochondrial (Q75JR2); idhC, Isocitrate dehydrogenase [NADP] cytoplasmic (Q75JR3)
- Helicobacter pylori (strain ATCC 700392 / 26695) (Campylobacter pylori): icd, Isocitrate dehydrogenase [NADP] (P56063; by similarity)
- Helicobacter pylori (strain J99 / ATCC 700824) (Campylobacter pylori J99): icd, Isocitrate dehydrogenase [NADP] (Q9ZN36; by similarity)
- Macaca fascicularis (Crab-eating macaque) (Cynomolgus monkey): IDH2, Isocitrate dehydrogenase [NADP], mitochondrial (Q4R502)
- Medicago sativa (Alfalfa): Isocitrate dehydrogenase [NADP], chloroplastic (Q40345)
- Microtus mexicanus (Mexican vole): IDH1, Isocitrate dehydrogenase [NADP] cytoplasmic (Q9Z2K9; physiological direction left-to-right; by similarity)
- Microtus ochrogaster (Prairie vole): IDH1, Isocitrate dehydrogenase [NADP] cytoplasmic (Q9Z2K8; physiological direction left-to-right; by similarity)
- Mycobacterium bovis (strain ATCC BAA-935 / AF2122/97): icd, Isocitrate dehydrogenase [NADP] 1 (P65098; by similarity)
- Mycobacterium tuberculosis (strain CDC 1551 / Oshkosh): icd, Isocitrate dehydrogenase [NADP] 1 (P9WKL0; by similarity)
- Naegleria fowleri (Brain eating amoeba): Isocitrate dehydrogenase [NADP] (P83726; by similarity)
- Nicotiana tabacum (Common tobacco): Isocitrate dehydrogenase [NADP] (P50218)
- Ovis aries (Sheep): IDH1, Isocitrate dehydrogenase [NADP] cytoplasmic (Q6XUZ5; physiological direction left-to-right; by similarity)
- Pongo abelii (Sumatran orangutan) (Pongo pygmaeus abelii): IDH1, Isocitrate dehydrogenase [NADP] cytoplasmic (Q5R9C5; physiological direction left-to-right; by similarity)
- Pseudomonas aeruginosa (strain UCBPP-PA14): icd, Isocitrate dehydrogenase [NADP] (Q02NB5; by similarity)
- Rattus norvegicus (Rat): Idh1, Isocitrate dehydrogenase [NADP] cytoplasmic (P41562; physiological direction left-to-right; curator inference; PMID:10521434); Idh2, Isocitrate dehydrogenase [NADP], mitochondrial (P56574; by similarity)
- Rickettsia bellii (strain RML369-C): icd, Isocitrate dehydrogenase [NADP] (Q1RJU4; by similarity)
- Rickettsia conorii (strain ATCC VR-613 / Malish 7): icd, Isocitrate dehydrogenase [NADP] (Q92IR7; by similarity)
- Rickettsia felis (strain ATCC VR-1525 / URRWXCal2) (Rickettsia azadi): icd, Isocitrate dehydrogenase [NADP] (Q4UKR1; by similarity)
- Rickettsia prowazekii (strain Madrid E): icd, Isocitrate dehydrogenase [NADP] (Q9ZDR0; by similarity)
- Rickettsia typhi (strain ATCC VR-144 / Wilmington): icd, Isocitrate dehydrogenase [NADP] (Q68XA5; by similarity)
- Saccharomyces cerevisiae (strain ATCC 204508 / S288c) (Baker's yeast): IDP1, Isocitrate dehydrogenase [NADP], mitochondrial (P21954); IDP2, Isocitrate dehydrogenase [NADP] cytoplasmic (P41939); IDP3, Isocitrate dehydrogenase [NADP] (P53982)
- Schizosaccharomyces pombe (strain 972 / ATCC 24843) (Fission yeast): idp1, Probable isocitrate dehydrogenase [NADP], mitochondrial (O14254)
- Solanum tuberosum (Potato): ICDH-1, Isocitrate dehydrogenase [NADP] (P50217)
- Sphingobium yanoikuyae (Sphingomonas yanoikuyae): icd, Isocitrate dehydrogenase [NADP] (P50215; by similarity)
- Staphylococcus aureus (strain COL): icd, Isocitrate dehydrogenase [NADP] (Q5HF79; by similarity)
- Staphylococcus aureus (strain MRSA252): icd, Isocitrate dehydrogenase [NADP] (Q6GG12; by similarity)
- Staphylococcus aureus (strain MSSA476): icd, Isocitrate dehydrogenase [NADP] (Q6G8N2; by similarity)
- Staphylococcus aureus (strain MW2): icd, Isocitrate dehydrogenase [NADP] (Q8NW61; by similarity)
- Staphylococcus aureus (strain Mu50 / ATCC 700699): icd, Isocitrate dehydrogenase [NADP] (P65099; by similarity)
- Staphylococcus aureus (strain N315): icd, Isocitrate dehydrogenase [NADP] (P99167; by similarity)
- Staphylococcus epidermidis (strain ATCC 12228 / FDA PCI 1200): icd, Isocitrate dehydrogenase [NADP] (Q8CNX4; by similarity)
- Staphylococcus epidermidis (strain ATCC 35984 / DSM 28319 / BCRC 17069 / CCUG 31568 / BM 3577 / RP62A): icd, Isocitrate dehydrogenase [NADP] (Q5HNL1; by similarity)
- Streptococcus mutans serotype c (strain ATCC 700610 / UA159): icd, Isocitrate dehydrogenase [NADP] (Q59940; by similarity)
- Streptococcus salivarius: icd, Isocitrate dehydrogenase [NADP] (Q59985; by similarity)
- Thermus thermophilus (strain ATCC 27634 / DSM 579 / HB8): icd, Isocitrate dehydrogenase [NADP] (P33197; by similarity)

Literature: PMID:13438885, PMID:13363868, PMID:9325430, PMID:13355848, PMID:12207025, PMID:13925783, PMID:15254034, PMID:29642588, PMID:8593959
